MNXR192862: reaction in the MetaNetX namespace

Reaction: ochratoxin B + ADP + phosphate = 7-carboxymellein + ATP + L-phenylalanine
Mass and charge balanced.
Compounds:
- ochratoxin B (MNXM1106714; chebi:141524), C20H19NO6, charge 0, SMILES C[C@@H]1CC2=CC=C(C(=O)N[C@@H](CC3=CC=CC=C3)C(=O)O)C(O)=C2C(=O)O1
- ADP (MNXM40333; chebi:456216), C10H12N5O10P2, charge -3, SMILES NC1=NC=NC2=C1N=CN2[C@@H]1O[C@H](COP(=O)([O-])OP(=O)([O-])[O-])[C@@H](O)[C@H]1O
- phosphate (MNXM9; chebi:43474), HO4P, charge -2, SMILES [H]OP(=O)([O-])[O-]
- 7-carboxymellein (MNXM1132178; metacycM:CPD-22717), C11H9O5, charge -1, SMILES C[C@@H]1CC2=CC=C(C(=O)[O-])C(O)=C2C(=O)O1
- ATP (MNXM3; chebi:30616), C10H12N5O13P3, charge -4, SMILES NC1=NC=NC2=C1N=CN2[C@@H]1O[C@H](COP(=O)([O-])OP(=O)([O-])OP(=O)([O-])[O-])[C@@H](O)[C@H]1O
- L-phenylalanine (MNXM741664; chebi:58095), C9H11NO2, charge 0, SMILES [NH3+][C@@H](CC1=CC=CC=C1)C(=O)[O-]
EC numbers: 6.3.1.M6

The same reaction in each source database:
- MetaCyc RXN-21100: 7-carboxymellein + L-phenylalanine + ATP => ochratoxin B + ADP + phosphate + H+
